PKLR (Homo sapiens): relations recorded in KEGG
These relations were computed from reaction records, so a cited paper may support only one of the underlying steps.

PKLR catalyses a step that follows the step catalysed by AACS; AARS2; AK3 [PMID 3126495]; CARNS1; CARS2; DARS1; FARSA; GARS1; HARS2; IARS1; IARS2; KARS1; KYAT3; LARS2; MARS1; NARS1; NPL; NUDT12; PARS2; RARS1; RARS2; SARS1; SARS2; TARS2; VARS1.
PKLR catalyses a step that follows the step catalysed by WARS2; YARS2.
PKLR catalyses a step that precedes the step catalysed by CARNS1; NANS [PMID 8967971, 10585400, 10749855].